# TRNT1
Organism: Homo sapiens
Identifier: Q96Q11
Protein name: CCA tRNA nucleotidyltransferase 1, mitochondrial

Regulation collected from pathway and interaction resources:
1. MYC (Myc proto-oncogene protein) activates TRNT1 [SPIKE; PMID 17093053]

Intercellular roles and location: intracellular